# glucoamylase
KEGG ortholog K01178
Symbol: SGA1
EC: 3.2.1.3

Reactions catalysed:
  Starch + H2O <=> D-Glucose + Starch (R01790)
  Dextrin + H2O <=> D-Glucose + Dextrin (R01791)
  Starch(n+1) + H2O <=> alpha-D-Glucose + Starch(n) (R06199)

Pathways:
  Starch and sucrose metabolism (map00500)
  Metabolic pathways (map01100)

Functional classification:
  Enzymes > 3. Hydrolases > 3.2  Glycosylases > 3.2.1  Glycosidases, i.e. enzymes that hydrolyse O- and S-glycosyl compounds > 3.2.1.3  glucan 1,4-alpha-glucosidase

Genes in model organisms:
  Saccharomyces cerevisiae (budding yeast): SGA1
  Schizosaccharomyces pombe (fission yeast): meu17

Cross-references:
  COG: COG3387
  GO: 0004339
  CAZy: GH15

References:
  Yamashita I and Fukui S. Transcriptional control of the sporulation-specific glucoamylase gene in the yeast Saccharomyces cerevisiae. Mol Cell Biol 5:3069-73 (1985) PMID:3939312
